Organism: Bacillus subtilis 168
Source: SubtiWiki

Activated targets (7):
- pycA (BSU_14860), pyruvate carboxylase: positive regulation
- ftsW (BSU_14850), SEDS family peptidoglycan glycosyltransferase: positive regulation
- kapB (BSU_31460), activator of KinB in the initiation of sporulation: positive regulation
- kinB (BSU_31450), two-component sensor kinase: positive regulation
- alsD (BSU_36000), acetolactate decarboxylase: positive regulation
- alsS (BSU_36010), acetolactate synthase: positive regulation
- kinA (BSU_13990), two-component sensor kinase: positive regulation

Repressed targets (142):
- ysdA (BSU_28840), unknown: negative regulation
- rpmI (BSU_28860), ribosomal protein L35 (bL35): negative regulation
- rplT (BSU_28850), ribosomal protein L20 (bL20): negative regulation
- infC (BSU_28870), initiation factor IF-3: negative regulation
- pdhC (BSU_14600), pyruvate dehydrogenase (dihydrolipoamide acetyltransferase E2 subunit): negative regulation
- pdhB (BSU_14590), pyruvate dehydrogenase (E1 beta subunit): negative regulation
- pdhA (BSU_14580), pyruvate dehydrogenase (E1 alpha subunit): negative regulation
- pdhD (BSU_14610), dihydrolipoamide dehydrogenase E3 subunit of both pyruvate dehydrogenase and 2-oxoglutarate dehydrogenase complexes: negative regulation
- ylxP (BSU_16640), unknown: negative regulation
- infB (BSU_16630), initiation factor IF-2: negative regulation
- rplGA (BSU_16620), unknown: negative regulation
- nusA (BSU_16600), transcription termination factor: negative regulation
- ylxS (BSU_16590), unknown: negative regulation
- rbfA (BSU_16650), ribosome-binding factor A: negative regulation
- rnpM (BSU_16610), modulator of RNase P: negative regulation
- mbl (BSU_36410), [a protein]-like protein: negative regulation
- dltB (BSU_38510), D-alanine transfer from DltC to undecaprenol-phosphate: negative regulation
- dltE (BSU_38540), D-alanine transfer from undecaprenol-phosphate to the poly(glycerophosphate) chain: negative regulation
- dltX (BSU_38499), membrane microprotein: negative regulation
- dltA (BSU_38500), D-alanyl-D-alanine carrier protein ligase: negative regulation
- dltC (BSU_38520), D-alanine carrier protein: negative regulation
- dltD (BSU_38530), D-alanine transfer from undecaprenol-phosphate to the poly(glycerophosphate) chain: negative regulation
- rpsD (BSU_29660), ribosomal protein S4 (uS4): negative regulation
- ndh (BSU_12290), NADH dehydrogenase (Menaquinone 7 & no proton): negative regulation
- yjlC (BSU_12280), essential subunit of NADH dehydrogenase Ndh-YjlC: negative regulation
- atpD (BSU_36810), ATP synthase (subunit beta)): negative regulation
- atpG (BSU_36820), ATP synthase (subunit gamma): negative regulation
- atpE (BSU_36860), ATP synthase (subunit c): negative regulation
- atpI (BSU_36880), ATP synthase (subunit i)): negative regulation
- atpF (BSU_36850), ATP synthase (subunit b)): negative regulation
- atpC (BSU_36800), ATP synthase (subunit epsilon): negative regulation
- atpB (BSU_36870), ATP synthase (subunit a)): negative regulation
- atpA (BSU_36830), ATP synthase (subunit alpha): negative regulation
- atpH (BSU_36840), ATP synthase (subunit delta): negative regulation
- tig (BSU_28230), trigger factor (prolyl isomerase): negative regulation
- rplU (BSU_27960), ribosomal protein L21 (bL21): negative regulation
- rpmA (BSU_27940), ribosomal protein L27 (bL27): negative regulation
- prp (BSU_27950), ribosomal protein L27 cysteine protease: negative regulation
- ylxX (BSU_15260), unknown: negative regulation
- murD (BSU_15200), UDP-N-acetylmuramoyl-L-alanyl-D-glutamate synthetase: negative regulation
- sbp (BSU_15270), unknown: negative regulation
- mraY (BSU_15190), phospho-N-acetylmuramoyl-pentapeptide-transferase (meso-2,6-diaminopimelate): negative regulation
- ylxW (BSU_15250), unknown: negative regulation
- spoVE (BSU_15210), SEDS family peptidoglycan glycosyltransferase: negative regulation
- murB (BSU_15230), UDP-N-acetylenolpyruvoylglucosamine reductase: negative regulation
- divIB (BSU_15240), cell-division protein, member of the divisome: negative regulation
- murE (BSU_15180), UDP-N-acetylmuramoyl-L-alanyl-D-glutamyl-meso-2,6-diaminopimelate synthetase: negative regulation
- murG (BSU_15220), UDP-N-acetylglucosamine-N-acetylmuramyl-(pentapeptide)pyrophosphoryl-undecaprenol N-acetylglucosamine transferase: negative regulation
- rpsO (BSU_16680), ribosomal protein S15 (uS15): negative regulation
- rpmF (BSU_15080), ribosomal protein L32 (bL32): negative regulation
- ylbN (BSU_15070), unknown: negative regulation
- rplJ (BSU_01040), ribosomal protein L10 (uL10): negative regulation
- rplL (BSU_01050), ribosomal protein L12 (bL12): negative regulation
- rpmE (BSU_37070), ribosomal protein L31 (bL31): negative regulation
- gcaD (BSU_00500), bifunctional N-acetylglucosamine-1-phosphate: negative regulation
- prs (BSU_00510), phosphoribosylpyrophosphate synthetase: negative regulation
- ctc (BSU_00520), ribosomal protein BL25: negative regulation
- rpsP (BSU_15990), ribosomal protein S16 (bS16): negative regulation
- khpA (BSU_16000), putative RNA chaperone: negative regulation
- map (BSU_01380), methionine aminopeptidase: negative regulation
- secY (BSU_01360), preprotein translocase subunit: negative regulation
- rplO (BSU_01350), ribosomal protein L15 (uL15): negative regulation
- adk (BSU_01370), adenylate kinase: negative regulation
- yugI (BSU_31390), GSP13: negative regulation
- rplD (BSU_01170), ribosomal protein L4 (uL4): negative regulation
- rpsN (BSU_01290), ribosomal protein S14 (uS14): negative regulation
- rplQ (BSU_01440), ribosomal protein L17 (bL17): negative regulation
- rpsE (BSU_01330), ribosomal protein S5 (uS5): negative regulation
- ybzG (BSU_01389), putative ribosome binding protein: negative regulation
- rplF (BSU_01310), ribosomal protein L6 (uL6): negative regulation
- rplN (BSU_01260), ribosomal protein L14 (uL14): negative regulation
- rpmC (BSU_01240), ribosomal protein L29 (uL29): negative regulation
- rpsS (BSU_01200), ribosomal protein S19 (uS19): negative regulation
- rpoA (BSU_01430), RNA polymerase alpha subunit: negative regulation
- rplW (BSU_01180), ribosomal protein L23 (uL23): negative regulation
- rpsQ (BSU_01250), ribosomal protein S17 (uS17): negative regulation
- rpsJ (BSU_01150), ribosomal protein S10 (uS10): negative regulation
- rplX (BSU_01270), ribosomal protein L24 (uL24): negative regulation
- rpmD (BSU_01340), ribosomal protein L30 (uL30): negative regulation
- S56 (new_148755_148930), intergenic region: negative regulation
- rpsK (BSU_01420), ribosomal protein S11 (uS11): negative regulation
- rplB (BSU_01190), ribosomal protein L2 (uL2): negative regulation
- rplR (BSU_01320), ribosomal protein L18 (uL18): negative regulation
- rpsH (BSU_01300), ribosomal protein S8 (uS8): negative regulation
- infA (BSU_01390), initiation factor IF-1: negative regulation
- rplP (BSU_01230), ribosomal protein L16: negative regulation
- rpsM (BSU_01410), ribosomal protein S13 (uS13): negative regulation
- rpsC (BSU_01220), ribosomal protein S3 (uS3): negative regulation
- rplE (BSU_01280), ribosomal protein L5 (uL5): negative regulation
- rplV (BSU_01210), ribosomal protein L22 (uL22): negative regulation
- rpmJ (BSU_01400), ribosomal protein L36 (bL36): negative regulation
- rplC (BSU_01160), ribosomal protein L3 (uL3): negative regulation
- nusB (BSU_24320), antitermination factor: negative regulation
- folD (BSU_24310), methylenetetrahydrofolate dehydrogenase (NADP): negative regulation
- rpoC (BSU_01080), RNA polymerase beta' subunit: negative regulation
- rpoB (BSU_01070), RNA polymerase beta subunit: negative regulation
- ssbA (BSU_40900), single-strand DNA-binding protein: negative regulation
- rpsF (BSU_40910), ribosomal protein bS6: negative regulation
- rpsR (BSU_40890), ribosomal protein S18 (bS18): negative regulation
- yyaF (BSU_40920), GTP-binding protein/ GTPase: negative regulation
- apt (BSU_27610), adenine phosphoribosyltransferase: negative regulation
- recJ (BSU_27620), single-strand DNA-specific exonuclease: negative regulation
- qoxD (BSU_38140), cytochrome aa3 quinol oxidase (subunit IV): negative regulation
- qoxA (BSU_38170), cytochrome aa3 quinol oxidase (subunit II): negative regulation
- qoxB (BSU_38160), cytochrome aa3 quinol oxidase (subunit I): negative regulation
- qoxC (BSU_38150), cytochrome aa3 quinol oxidase (subunit III): negative regulation
- trmU (BSU_27500), tRNA (5-methylaminomethyl-2-thiouridylate) methyltransferase: negative regulation
- yrvO (BSU_27510), cysteine desulfurase: negative regulation
- cymR (BSU_27520), transcription repressor: negative regulation
- ypuI (BSU_23200), rRNA pseudouridine 2633 synthase: negative regulation
- scpA (BSU_23220), DNA segregation and condensation protein: negative regulation
- scpB (BSU_23210), DNA segregation and condensation protein: negative regulation
- smc (BSU_15940), chromosome condensation and segregation SMC protein: negative regulation
- rnc (BSU_15930), endoribonuclease III: negative regulation
- ftsY (BSU_15950), signal recognition particle: negative regulation
- ptsI (BSU_13910), phosphotransferase system (PTS) enzyme I: negative regulation
- ptsH (BSU_13900), histidine-containing phosphocarrier protein HPr of the PTS: negative regulation
- ptsG (BSU_13890), glucose permease, trigger enzyme: negative regulation
- recN (BSU_24240), DNA integrity scanning protein: negative regulation
- ahrC (BSU_24250), transcriptional regulator (ArgR family): negative regulation
- yqxC (BSU_24260), putative 2'-O-ribose RNA methyltransferase: negative regulation
- dxs (BSU_24270), 1-deoxyxylulose-5-phosphate synthase: negative regulation
- frr (BSU_16520), ribosome recycling factor: negative regulation
- pyrH (BSU_16510), uridylate kinase: negative regulation
- tsf (BSU_16500), elongation factor Ts: negative regulation
- rpsB (BSU_16490), ribosomal protein uS2: negative regulation
- rpsL (BSU_01100), ribosomal protein S12 (uS12): negative regulation
- rplGB (BSU_01090), unknown: negative regulation
- fusA (BSU_01120), elongation factor G: negative regulation
- rpsG (BSU_01110), ribosomal protein S7 (uS7): negative regulation
- tufA (BSU_01130), elongation factor Tu: negative regulation
- pnpA (BSU_16690), polynucleotide phosphorylase (PNPase): negative regulation
- rplS (BSU_16040), ribosomal protein L19 (bL19): negative regulation
- rpmB (BSU_15820), ribosomal protein L28 (bL28): negative regulation
- rplA (BSU_01030), ribosomal protein L1 (uL1): negative regulation
- BSU_misc_RNA_3, miscRNA: negative regulation
- rplK (BSU_01020), ribosomal protein L11 (uL11): negative regulation
- rplM (BSU_01490), ribosomal protein L13 (uL13): negative regulation
- rpsI (BSU_01500), ribosomal protein S9 (uS9): negative regulation
- truA (BSU_01480), pseudouridylate synthase I: negative regulation
- ylaG (BSU_14770), unknown: negative regulation
- ylaH (BSU_14780), unknown: negative regulation

Regulon: stringent response regulon
